MNXR193502: reaction in the MetaNetX namespace

Reaction: UDP + alpha-D-Glc-(1->6)-alpha-D-Glc-(1->4)-[beta-D-GlcNAc-(1->3)]-alpha-D-GalNAc-(1->3)-alpha-D-GlcNAc-PP-undecaprenol + H(+) = UDP-N-acetyl-alpha-D-glucosamine + alpha-D-Glc-(1->6)-alpha-D-Glc-(1->4)-alpha-D-Gal-(1->3)-alpha-D-GlcNAc-PP-undecaprenol
Mass and charge balanced.
Compounds:
- UDP (MNXM1102128; chebi:58223), C9H11N2O12P2, charge -3, SMILES O=C1C=CN([C@@H]2O[C@H](COP(=O)([O-])OP(=O)([O-])[O-])[C@@H](O)[C@H]2O)C(=O)N1
- alpha-D-Glc-(1->6)-alpha-D-Glc-(1->4)-[beta-D-GlcNAc-(1->3)]-alpha-D-GalNAc-(1->3)-alpha-D-GlcNAc-PP-undecaprenol (MNXM1132539; metacycM:CPD-23800), C89H146N2O32P2, charge -2, SMILES CC(=O)N[C@H]1[C@H](O[C@@H]2[C@@H](O)[C@@H](O[C@H]3[C@H](O)[C@@H](CO)O[C@H](OP(=O)([O-])OP(=O)([O-])OC/C=C(/C)CC/C=C(/C)CC/C=C(/C)CC/C=C(/C)CC/C=C(/C)CC/C=C(/C)CC/C=C(/C)CC/C=C(/C)CC/C=C(/C)CC/C=C(/C)CCC=C(C)C)[C@@H]3NC(C)=O)O[C@H](CO)[C@@H]2O[C@H]2O[C@H](CO[C@H]3O[C@H](CO)[C@@H](O)[C@H](O)[C@H]3O)[C@@H](O)[C@H](O)[C@H]2O)O[C@H](CO)[C@@H](O)[C@@H]1O
- H(+) (MNXM1; mnx:PROTON), H, charge 1, SMILES [H+]
- UDP-N-acetyl-alpha-D-glucosamine (MNXM1104529; chebi:57705), C17H25N3O17P2, charge -2, SMILES CC(=O)N[C@H]1[C@@H](OP(=O)([O-])OP(=O)([O-])OC[C@H]2O[C@@H](N3C=CC(=O)NC3=O)[C@H](O)[C@@H]2O)O[C@H](CO)[C@@H](O)[C@@H]1O
- alpha-D-Glc-(1->6)-alpha-D-Glc-(1->4)-alpha-D-Gal-(1->3)-alpha-D-GlcNAc-PP-undecaprenol (MNXM1132538; metacycM:CPD-23799), C81H133NO27P2, charge -2, SMILES CC(=O)N[C@H]1[C@@H](OP(=O)([O-])OP(=O)([O-])OC/C=C(/C)CC/C=C(/C)CC/C=C(/C)CC/C=C(/C)CC/C=C(/C)CC/C=C(/C)CC/C=C(/C)CC/C=C(/C)CC/C=C(/C)CC/C=C(/C)CCC=C(C)C)O[C@H](CO)[C@@H](O)[C@@H]1O[C@H]1O[C@H](CO)[C@H](O[C@H]2O[C@H](CO[C@H]3O[C@H](CO)[C@@H](O)[C@H](O)[C@H]3O)[C@@H](O)[C@H](O)[C@H]2O)[C@H](O)[C@H]1O
EC numbers: 2.4.1

The same reaction in each source database:
- MetaCyc RXN-21892: UDP-N-acetyl-alpha-D-glucosamine + alpha-D-Glc-(1->6)-alpha-D-Glc-(1->4)-alpha-D-Gal-(1->3)-alpha-D-GlcNAc-PP-undecaprenol => UDP + alpha-D-Glc-(1->6)-alpha-D-Glc-(1->4)-[beta-D-GlcNAc-(1->3)]-alpha-D-GalNAc-(1->3)-alpha-D-GlcNAc-PP-undecaprenol + H+
